# FabR2 regulon

Organism: Pseudomonas mendocina ymp
Source: RegPrecise 3
Regulator type: Transcription factor
Regulation mode: repressor
Size: 3 genes in 2 operons
Method: comparative genomics reconstruction; positions are relative to the first gene's start codon

Regulated operons:
- COG2072-COG0300. Sites: AGTATACACATGTCTACC at -68 (score 5.4); GGTATACAGATGTAGACA at -48 (score 5.3). Genes: COG2072 (Pmen_2620): probable flavin-containing monooxygenase, COG2072; COG0300 (Pmen_2621): probable short-chain dehydrogenase, COG0300.
- fabR2. Sites: TGTCTACATCTGTATACC at -86 (score 5.3); GGTAGACATGTGTATACT at -66 (score 5.4). Genes: fabR2 (Pmen_2619): Unsaturated fatty acid biosythesis repressor FabR2, TetR family.

Biological process: Fatty acid biosynthesis
Effector: Unsaturated acyl-ACP; Unsaturated acyl-CoA
Regulator family: TetR
Regulator locus tag: Pmen_2619
Regulog: FabR2 - Pseudomonadaceae
